MNXR171263: reaction in the MetaNetX namespace

Reaction: 5-amino-1-(5-phospho-beta-D-ribosyl)imidazole-4-carboxamide + 10-formyldihydrofolate = 5-formamido-1-(5-phospho-D-ribosyl)imidazole-4-carboxamide + 7,8-dihydrofolate
Mass and charge balanced.
Compounds:
- 5-amino-1-(5-phospho-beta-D-ribosyl)imidazole-4-carboxamide (MNXM1103365; chebi:58475), C9H13N4O8P, charge -2, SMILES NC(=O)C1=C(N)N([C@@H]2O[C@H](COP(=O)([O-])[O-])[C@@H](O)[C@H]2O)C=N1
- 10-formyldihydrofolate (MNXM735114; chebi:57452), C20H19N7O7, charge -2, SMILES NC1=NC2=C(N=C(CN(C=O)C3=CC=C(C(=O)N[C@@H](CCC(=O)[O-])C(=O)[O-])C=C3)CN2)C(=O)N1
- 5-formamido-1-(5-phospho-D-ribosyl)imidazole-4-carboxamide (MNXM1104518; chebi:58467), C10H13N4O9P, charge -2, SMILES NC(=O)C1=C(NC=O)N([C@@H]2O[C@H](COP(=O)([O-])[O-])[C@@H](O)[C@H]2O)C=N1
- 7,8-dihydrofolate (MNXM281; chebi:57451), C19H19N7O6, charge -2, SMILES NC1=NC2=C(N=C(CNC3=CC=C(C(=O)N[C@@H](CCC(=O)[O-])C(=O)[O-])C=C3)CN2)C(=O)N1

The same reaction in each source database:
- Rhea 59144: 10-formyldihydrofolate + 5-amino-1-(5-phospho-beta-D-ribosyl)imidazole-4-carboxamide = 5-formamido-1-(5-phospho-D-ribosyl)imidazole-4-carboxamide + 7,8-dihydrofolate
